Regulator: OPRM1
Type: protein
Organism: Homo sapiens
Identifier: P35372
Protein name: Mu-type opioid receptor

Targets:
OPRM1 up-regulates the activity of GNA15 by binding. PMID 35302493
OPRM1 up-regulates the activity of GNAI1 by binding. PMID 31160049, PMID 31142646, PMID 35302493
OPRM1 up-regulates the activity of GNAI2 by binding. PMID 35302493
OPRM1 up-regulates the activity of GNAI3 by binding. PMID 31160049
OPRM1 up-regulates the activity of GNAO1 by binding. PMID 31160049, PMID 37742189, PMID 35302493
OPRM1 up-regulates the activity of GNAZ by binding. PMID 35302493, PMID 31160049